CLDN1: pathway-derived functional interactions
Reactome functional interaction network. Organism: Homo sapiens.

- CLDN1 is acted on by [activation] AFDN, NECTIN3.
- CLDN1 is acted on by [expression control] NFKB1.
- CLDN1 is functionally linked, without direction, to [same complex, shared input] F11R.